DOM34 (SGD:S000004946)
GO-CAM causal activity model. Organism: Saccharomyces cerevisiae S288C.

Annotated activities:
- DOM34 has RNA endonuclease activity [direct assay: PMID 17889667]
- DOM34 acts in ribosome disassembly [direct assay: PMID 20947765]
- DOM34 acts in positive regulation of translation [mutant phenotype: PMID 24424461]
- DOM34 acts in nuclear-transcribed mRNA catabolic process, no-go decay [genetic interaction: PMID 16554824]
- DOM34 acts in nonfunctional rRNA decay [mutant phenotype: PMID 19481524]
Other statements:
- DOM34 (contributes to ribosome binding) [direct assay: PMID 21623367]
- DOM34 (located in cytoplasm) [high throughput direct assay: PMID 14562095]
- DOM34 (part of Dom34-Hbs1 complex) [direct assay: PMID 21623367]